Ortholog: Ras/Rap GTPase-activating protein SynGAP
KEGG ortholog K17631
Symbol: SYNGAP, RASA5

Pathways
- Ras signaling pathway (map04014)

Diseases
- Autosomal dominant intellectual developmental disorder (H00773)

Genes in model organisms
- Homo sapiens (human): SYNGAP1
- Mus musculus (house mouse): Syngap1
- Rattus norvegicus (rat): Syngap1
- Danio rerio (zebrafish): syngap1a, syngap1b

Cross-references
- GO: 0005096

References
- Kupzig S et al. Studying the spatial and temporal regulation of Ras GTPase-activating proteins. Methods Enzymol 407:64-82 (2006) doi:10.1016/S0076-6879(05)07007-2
- Llamosas N et al. SYNGAP1 Controls the Maturation of Dendrites, Synaptic Function, and Network Activity in Developing Human Neurons. J Neurosci 40:7980-7994 (2020) doi:10.1523/JNEUROSCI.1367-20.2020
